# 2,3,7,8-Tetrachlorodibenzofuran
KEGG compound C18104
Also called: 2,3,7,8-TCDF; PCDF 83

## Properties
* Formula: C12H4Cl4O
* Exact mass: 303.9016
* Mol weight: 305.96

## Pathways
* Dioxin degradation (map00621)

## Classification
* Endocrine disrupting compounds > Dioxins and dioxin-like compounds > PCDFs

## Cross-references
* CAS: 51207-31-9
* PubChem: 96024321
* ChEBI: 81506
* NIKKAJI: J366.845B
